TTTY20 (Homo sapiens): relations recorded in Comparative Toxicogenomics Database

TTTY20 is affected by aflatoxin B1 [PMID 27153756]; benzo[a]pyrene [PMID 27901495]; folic acid [PMID 21867686].